Conformational regulation and target-myristoyl switch of calcineurin B homologous protein 3.
Source: Biofactoid, through Pathway Commons. Organism: Homo sapiens.
The pairs below are inferred automatically from reactions and complexes. Any citations are for those, not for the pair itself.

Relations between its molecules:
Found in complexes with one another: SLC9A1, TESC.

Genes (2): SLC9A1, TESC